Reaction: (2E)-Hexenoyl-[acp] + H2O = D-3-Hydroxyhexanoyl-[acp]
Not balanced or not checked.
Compounds:
- (2E)-Hexenoyl-[acp] (MNXM728716; seedM:cpd11473)
- H2O (WATER; mnx:WATER), H2O, charge 0, SMILES [H]O[H]
- D-3-Hydroxyhexanoyl-[acp] (MNXM733050; seedM:cpd11479)

The same reaction in each source database:
- ModelSEED: D-3-Hydroxyhexanoyl-[acp] = H2O + (2E)-Hexenoyl-[acp]

Names: (3R)-3-Hydroxybutanoyl-[acyl-carrier-protein] hydro-lyase; 3-hydroxyacyl-[acyl-carrier-protein] dehydratase (n-C6:0); 3-hydroxyhexanoyl-[acyl-carrier protein] dehydratase; 3hydroxyacyl-acp dehydratase (c6:0); R04954; fatty-acid synthase; R_R04954_p; fatty-acid synthase system; fatty-acyl-CoA synthase system; 3-hydroxyacyl-[acyl-carrier-protein] dehydratase
EC numbers: 2.3.1.85 (fatty-acid synthase system); 2.3.1.86 (fatty-acyl-CoA synthase system); 4.2.1.58 (Transferred entry: 4.2.1.59); 4.2.1.59 (3-hydroxyacyl-[acyl-carrier-protein] dehydratase)
Source identifiers: ModelSEED rxn05330, ModelSEED rxn31322
MetaNetX MNXR152638
